Caption: Control of MDSC by cytokines. (A) Inflammatory environments lead to expansion of MDSC by activation of the STAT3 signaling pathway by several factors including granulocyte macrophage colony-stimulating factor (GM-CSF; ); macrophage colony-stimulating factor (M-CSF; ); IL-6 (); peroxisome proliferator-activated receptor-gamma (PPARγ; ); vascular endothelial growth factor (VEGF; ; ); stem cell factor (SCF; ); IL-13 (); Hps72 (); and fms-like tyrosine kinase 3 ligand (Flt3L; ). Agonists of the COX2 pathway also result in expansion of MDSC, including prostaglandin E2 (PGE2), lipopolysaccharide (LPS), IL-1β, and IFN-γ (). The complement anaphylatoxin C5a is also described to induce MDSC (). (B) Blockade of SCF/c-kit interaction or SCF blockade by siRNA reduce MDSC expansion (). The combination of IL-4 and GM-CSF inhibits MDSC function by inducing their differentiation into mature DC (; ).
Paper: Myeloid-derived suppressor cells: mechanisms of action and recent advances in their role in transplant tolerance. Nahzli Dilek, et al. Front Immunol. 2012;3:208. PMC3398399, F2
Pathway figure: Control of MDSC by cytokines
